Entry of Influenza Virion into Host Cell via Endocytosis

Organism: Homo sapiens
Source: Reactome R-HSA-168275; GO: receptor-mediated endocytosis of virus by host cell (GO:0019065)

Parent pathway: Influenza Infection

Virus particles bound to the cell surface can be internalized by four mechanisms. Most internalization appears to be mediated by clathrin-coated pits, but internalization via caveolae, macropinocytosis, and by non-clathrin, non-caveolae pathways has also been described for influenza viruses.
Evidence (PubMed): 0

Steps:

1. Clathrin-Mediated Pit Formation And Endocytosis Of The Influenza Virion
Virus particles bound to the cell surface can be internalized by four mechanisms. Most internalization appears to be mediated by clathrin-coated pits.
Reaction: Sialic Acid Bound Influenza A Viral Particle [plasma membrane] → Influenza A Viral Particle [endosome lumen] + SA [endocytic vesicle membrane]
Positive regulators: 3xCLTA:3xCLTC [plasma membrane]
Where:
  Sialic Acid Bound Influenza A Viral Particle = complex of Cleaved HA Influenza A Viral Particle, SA
  Cleaved HA Influenza A Viral Particle = complex of 3000 M1, Influenza A Viral Envelope, 165 NEP/NS2, Ribonucleoprotein (RNP) Complex
  Influenza A Viral Envelope = complex of Host Derived Lipid Bilayer Membrane Rich In Sphingolipids And Cholesterol, 500 Cleaved Trimeric palmitylated HA, 60 palmitylated M2 Tetramer, 100 Gycosylated NA Tetramer
  Cleaved Trimeric palmitylated HA = complex of 3 HA1, 3 HA2
  palmitylated M2 Tetramer = complex of 4 palmitylated M2
  Gycosylated NA Tetramer = complex of 4 Glycosylated NA
  Ribonucleoprotein (RNP) Complex = complex of Genomic RNA Segment 1 (Unknown), Genomic RNA Segment 7 (Unknown), Genomic RNA Segment 2 (Unknown), Genomic RNA Segment 3 (Unknown), Genomic RNA Segment 5 (Unknown), Genomic RNA Segment 6 (Unknown), Genomic RNA Segment 8 (NS), 1000 NP, 45 PB1, 45 PA, 45 PB2, Genomic RNA Segment 4 (Unknown)
  SA = sialic acid
  Influenza A Viral Particle = complex of 3000 M1, Ribonucleoprotein (RNP) Complex, Influenza A Viral Envelope, 165 NEP/NS2
  3xCLTA:3xCLTC = complex of 3 CLTA, 3 CLTC
Evidence (PubMed): 0, 7328111
Follows, from another pathway: Binding of the influenza virion to the host cell (in Influenza Infection)
Leads on, in another pathway, to: Conformation change in hemagglutinin freeing the fusion peptide of HA2 (in Fusion of the Influenza Virion to the Host Cell Endosome)

Members (2): CLTA, CLTC
Influenza A virus (A/Puerto Rico/8/1934(H1N1)) genes: HA, M, NA, NP, NS, PA, PB1, PB2
Influenza A virus genes: NS, Unknown